17beta-Estradiol 17-(beta-D-glucuronide)
KEGG compound C11237
Also called: Estradiol-17beta-glucuronide; Glucuronosylestradiol

Properties:
  Formula: C24H32O8
  Exact mass: 448.2097
  Mol weight: 448.50

Classification:
  Lipids > ST  Sterol lipids > ST02 Steroids > ST0201 C18 steroids (estrogens) and derivatives
  Lipids > ST  Sterol lipids > ST05 Steroid conjugates > ST0501 Glucuronides

Cross-references:
  CAS: 1806-98-0
  PubChem: 13416
  LIPIDMAPS: LMST05050028
  PDB-CCD: U38[PDBj]
  NIKKAJI: J386.923G
